Drug: Cadexomer (INN)
KEGG drug D07602

## Efficacy
- Wound healing (topical)

## Comment
- Carboxymethylated microspheres produced by reaction of partially hydrolysed starch with epichlorhydrine; slowly degradable by amylase
- Product (mixture): D03283<JP>

## Cross-references
- CAS: 88649-88-1
- PubChem: 51091912
